Organism: Homo sapiens

Regulation collected from pathway and interaction resources:
E2F4 (Transcription factor E2F4) regulates transcription of [this gene product] [HTRIdb; PMID 17531812]
Binding partners, no direction known: DRD1 [HINT, HPRD, Lit-BM-17; PMID 11331877, 14993367]

Intercellular roles and location: intracellular, transmembrane

Target: DNAJC14
Identifier: Q6Y2X3
Protein name: DnaJ homolog subfamily C member 14